sedoheptulose-1,7-bisphosphatase (At3g55800, UniProt P46283)

Organism: Arabidopsis thaliana
Cofactors: Magnesium
EC: 3.1.3.37

Reactions catalysed:
Sedoheptulose 1,7-bisphosphate + Water => D-sedoheptulose 7-phosphate + Phosphate

Function:
Sedoheptulose-1,7-bisphosphatase is an enzyme in the chloroplast that catalyzes a reaction in the Calvin-Benson Cycle of photosynthesis whereby sedoheptulose-1,7-bisphosphate is converted into D-sedoheptulose 7-phosphate.